NOVA2 (Homo sapiens): relations recorded in PhosphoSitePlus

NOVA2 has its phosphorylation controlled by CAMK4 [PMID 32492405].